Pathway figure: Models for release of the Xenopus oocyte prophase block: probable cooperation between several receptors and downstream pathways
Paper: Managing the Oocyte Meiotic Arrest—Lessons from Frogs and Jellyfish. Catherine Jessus, et al. Cells. 2020 May;9(5):1150. PMC7290932, F5
Candidate Homo sapiens genes, from OCR of the figure and alias matching: IGF1, IGF1R, MOS

Caption: Models for release of the Xenopus oocyte prophase block: probable cooperation between several receptors and downstream pathways. The constitutively active Gαs-coupled GPR185 maintains high cAMP and PKA activity, ensuring the prophase arrest (red pathway—right). The prophase release (green pathway—left) is triggered by steroids, mainly progesterone, with the potential contribution of IGF-1 and its receptor (IGF-1R). Progesterone could interact with its canonical nuclear receptor (iPR) but also a plasma membrane-bound receptor (mPR). Upon binding to progesterone, these receptors could inhibit the GPR185 pathway, and/or independently inhibit adenylate cyclase by recruiting Gαi or inhibiting GαS. They could also launch positive downstream signalling independently of cAMP and PKA. These cascades converge to the synthesis of new proteins required for activating MPF.
